Regulon: IlvY regulon
Organism: Shewanella sp ANA-3
Source: RegPrecise 3
Regulator type: Transcription factor
Regulation mode: activator (repressor)
Size: 2 genes in 2 operons
Method: comparative genomics reconstruction; positions are relative to the first gene's start codon
Biological process: Branched-chain amino acid biosynthesis
Effector: Acetohydroxybutyrate; 2-Acetolactate
Regulator family: LysR
Regulator locus tag: Shewana3_0354
Regulog: IlvY - Shewanellaceae

Regulated operons:
- ilvC. Sites: ATTGCATAAAACGCAAT at -147 (score 5.2); ATATCATTTTAAGCAAC at -116 (score 4.8). Genes: ilvC (Shewana3_0355): Ketol-acid reductoisomerase (EC 1.1.1.86).
- ilvY. Sites: GTTGCTTAAAATGATAT at -97 (score 4.8); ATTGCGTTTTATGCAAT at -66 (score 5.2). Genes: ilvY (Shewana3_0354): HTH-type transcriptional regulator IlvY.
